3-hydroxyhexanoyl-acp (cpd16856) in ModelSEED biochemistry

Formed in:
- NADPH + H+ + 3-Oxohexanoyl-[acp] <=> NADP + 3-hydroxyhexanoyl-acp (rxn12939)
Consumed in:
- 3-hydroxyhexanoyl-acp <=> H2O + (2E)-Hexenoyl-[acp] (rxn12928)